Candidate Homo sapiens genes, from OCR of the figure and alias matching: TFAM, RHOT1, PDGFA, PDGFRA, MMD
Candidate Mus musculus genes, from OCR of the figure and alias matching: Tfam, Rhot1, Pdgfa, Pdgfra, Mmd

Caption: The main players during alveolar formation are shown in the schematic diagram. Mitochondria display dynamic subcellular distribution in alveolar epithelial cells and mesenchymal fibroblasts/myofibroblasts. Tfam controls mitochondrial activity while Rhot1 regulates mitochondrial distribution. Mitochondrial activity and distribution in alveolar epithelial cells (type I [AT1] and type II [AT2]) contribute to secretion of the PDGF-A ligand. Reception of PDGF-A by mesenchymal fibroblasts/myofibroblasts is critical to fibroblast/myofibroblast proliferation and migration, a key step in secondary septation. Similarly, mitochondrial activity and distribution in fibroblasts/myofibroblasts are also required for fibroblast/myofibroblast contraction and migration, likely through powering the cytoskeleton. The mTORC1 pathway plays a central role in controlling mitochondrial function during alveolar formation. Specification of alveolar epithelial cells and fibroblasts/myofibroblasts was unaffected in mutant mouse lungs in which mitochondrial activity and distribution were perturbed. We propose that essential cellular processes have differential requirements of mitochondrial activity and distribution. Investigating how mitochondria control signaling pathways and cellular processes in vivo provide a new way to functionally define signaling pathways and cellular processes. We surmise that the regulatory circuitry mediated by mitochondria activity and distribution is also deployed during alveolar repair following lung injury and could contribute to the pathogenesis of chronic obstructive lung disease (COPD)/emphysema.
Paper: Acquisition of cellular properties during alveolar formation requires differential activity and distribution of mitochondria. Kuan Zhang, et al. eLife. 2022;11:e68598. PMC9183236, F9
Pathway figure: Regulating alveolar formation through mitochondrial activity and distribution
